Reaction: 4-amino-5-hydroxymethyl-2-methylpyrimidine (MNXM1104899) [side 1] + H(+) (MNXM1) [side 1] + ADP (MNXM40333) [side 1] + phosphate (MNXM9) [side 1] = 4-amino-5-hydroxymethyl-2-methylpyrimidine (MNXM1104899) [side 2] + ATP (MNXM3) [side 1] + H2O (WATER) [side 1]
Mass and charge balanced. Transport between compartments.

The same reaction in each source database:
- BiGG: 4-Amino-5-hydroxymethyl-2-methylpyrimidine [cytosol] + ADP C10H12N5O10P2 [cytosol] + H+ [cytosol] + Phosphate [cytosol] = ATP C10H12N5O13P3 [cytosol] + H2O H2O [cytosol] + 4-Amino-5-hydroxymethyl-2-methylpyrimidine [extracellular]
- VMH: Water [cytosol] + ATP [cytosol] + 4-Amino-5-hydroxymethyl-2-methylpyrimidine [extracellular] => h [cytosol] + ADP [cytosol] + hydrogenphosphate [cytosol] + 4-Amino-5-hydroxymethyl-2-methylpyrimidine [cytosol]
- VMH: Water [cytosol] + ATP [cytosol] + 4-Amino-5-hydroxymethyl-2-methylpyrimidine [periplasm] => h [cytosol] + ADP [cytosol] + hydrogenphosphate [cytosol] + 4-Amino-5-hydroxymethyl-2-methylpyrimidine [cytosol]

Names: Hydroxymethl pyrimidine phosphate ABC transport

Source identifiers: BiGG HMPPtr, VMH HMPyrABC, VMH HMPyrABCpp
MetaNetX MNXR158241
